regulation of splicing through sam68
Signed pathway graph from BioCarta. Organism: Homo sapiens.

HRAS activates or gives rise to (+) RAF1
RAF1 activates or gives rise to (+) MAP2K1
MAP2K1 activates or gives rise to (+) MAPK3; MAP2K2
MAP2K2 activates or gives rise to (+) MAPK3; MAP2K2; MAP2K1
MAPK1 activates or gives rise to (+) MAPK1; MAPK3
MAPK3 activates or gives rise to (+) MAPK1
KHDRBS1 is released or formed from MAPK1, MAPK3, CDC2, KHDRBS1, SRC/SAM68
KHDRBS1 activates or gives rise to (+) KHDRBS1
KHDRBS1 promotes (+) positive regulation of nuclear mRNA splicing via spliceosome (process); negative regulation of cell growth (process)
RASA1 is released or formed from KHDRBS1
SRC/SAM68 is a complex of SRC, KHDRBS1
SRC is released or formed from SRC/SAM68

Genes (9): HRAS, KHDRBS1, MAP2K1, MAP2K2, MAPK1, MAPK3, RAF1, RASA1, SRC